polysaccharide biosynthesis protein PelB
KEGG ortholog K21007
Symbol: pelB

Pathways
- Biofilm formation - Pseudomonas aeruginosa (map02025)

Genes in model organisms
- Pseudomonas aeruginosa PAO1: pelB

References
- Friedman L and Kolter R. Genes involved in matrix formation in Pseudomonas aeruginosa PA14 biofilms. Mol Microbiol 51:675-90 (2004) doi:10.1046/j.1365-2958.2003.03877.x
